Col6a1 mouse PMID:24852368
GO-CAM causal activity model. Organism: Mus musculus.

Activities:
1. activity of Col6a1 [PMID 24852368]
   is causally upstream of or within response to peptide [PMID 24852368]

2. activity of Col6a1 [PMID 24852368]
   is causally upstream of or within apoptotic process [PMID 24852368]

3. activity of Col6a1 [PMID 24852368]
   is causally upstream of or within muscle system process [PMID 24852368]

4. activity of Col6a1 [PMID 24852368]
   is causally upstream of or within mitochondrial depolarization [PMID 24852368]

Gene products: Col6a1